cyclamen aldehyde
Homo sapiens, Comparative Toxicogenomics Database, MeSH C007180

Cyclamen aldehyde results in increased expression of mRNA:
- ATF3, CXCL8 (PMID 27965148)

Cyclamen aldehyde results in increased expression of protein:
- ICAM1 (PMID 29540657)

Effects on cell and tissue processes:
- cyclamen aldehyde results in increased monocyte activation involved in immune response, in THP-1 Cells (PMID 29540657)
